An enzyme

Reaction
* GTP + adenosylcobinamide phosphate = diphosphate + adenosylcobinamide-GDP

Reactions in KEGG
* Adenosyl cobinamide phosphate + GTP <=> Adenosine-GDP-cobinamide + Diphosphate (R05222)

Substrates
* GTP; adenosylcobinamide phosphate

Products
* diphosphate; adenosylcobinamide-GDP

Pathways
* Porphyrin metabolism (map00860)
* Metabolic pathways (map01100)

The enzyme described above: adenosylcobinamide-phosphate guanylyltransferase
EC 2.7.7.62
Class: Transferases > Transferring phosphorus-containing groups > Nucleotidyltransferases
Systematic name: GTP:adenosylcobinamide-phosphate guanylyltransferase
Also called: CobU; adenosylcobinamide kinase/adenosylcobinamide-phosphate guanylyltransferase; AdoCbi kinase/AdoCbi-phosphate guanylyltransferase

Comment
* In Salmonella typhimurium LT2, under anaerobic conditions, CobU (EC 2.7.7.62 and EC 2.7.1.156), CobT (EC 2.4.2.21), CobC (EC 3.1.3.73) and CobS (EC 2.7.8.26) catalyse reactions in the nucleotide loop assembly pathway, which convert adenosylcobinamide (AdoCbi) into adenosylcobalamin (AdoCbl). CobT and CobC are involved in 5,6-dimethylbenzimidazole activation whereby 5,6-dimethylbenzimidazole is converted to its riboside, alpha-ribazole. The second branch of the nuclotide loop assembly pathway is the cobinamide (Cbi) activation branch where AdoCbi or adenosylcobinamide-phosphate is converted to the activated intermediate AdoCbi-GDP by the bifunctional enzyme Cob U. The final step in adenosylcobalamin biosynthesis is the condensation of AdoCbi-GDP with alpha-ribazole, which is catalysed by EC 2.7.8.26, cobalamin synthase (CobS), to yield adenosylcobalamin. CobU is a bifunctional enzyme that has both kinase (EC 2.7.1.156) and guanylyltransferase (EC 2.7.7.62) activities. However, both activities are not required at all times.The kinase activity has been proposed to function only when S. typhimurium is assimilating cobinamide whereas the guanylyltransferase activity is required for both assimilation of exogenous cobinamide and for de novo synthesis of adenosylcobalamin [4]. The guanylyltransferase reaction is a two-stage reaction with formation of a CobU-GMP intermediate [1]. Guanylylation takes place at histidine-46.

Orthologs
* adenosylcobinamide kinase / adenosylcobinamide-phosphate guanylyltransferase (cobP, cobU, K02231): E. coli cobU
* adenosylcobinamide-phosphate guanylyltransferase (cobY, K19712)

History
* EC 2.7.7.62 created 2004

References
* O'Toole GA and Escalante-Semerena JC. Purification and characterization of the bifunctional CobU enzyme of Salmonella typhimurium LT2. Evidence for a CobU-GMP intermediate. J Biol Chem 270:23560-9 (1995) PMID:7559521
* Thompson TB et al. Three-dimensional structure of adenosylcobinamide kinase/adenosylcobinamide phosphate guanylyltransferase from Salmonella typhimurium determined to 2.3 A resolution,. Biochemistry 37:7686-95 (1998) PMID:9601028
* Thompson TB et al. Three-dimensional structure of adenosylcobinamide kinase/adenosylcobinamide phosphate guanylyltransferase (CobU) complexed with GMP: evidence for a substrate-induced transferase active site. Biochemistry 38:12995-3005 (1999) PMID:10529169
* Thomas MG et al. Analysis of the adenosylcobinamide kinase/adenosylcobinamide-phosphate guanylyltransferase (CobU) enzyme of Salmonella typhimurium LT2. Identification of residue His-46 as the site of guanylylation. J Biol Chem 275:27576-86 (2000) PMID:10869342
* Warren MJ et al. The biosynthesis of adenosylcobalamin (vitamin B12). Nat Prod Rep 19:390-412 (2002) PMID:12195810
